Glycosylphosphatidylinositol-anchor biosynthesis in Saccharomyces cerevisiae (strain ATCC 204508 / S288c) (Baker's yeast)

Class: Glycolipid biosynthesis

Member: Phosphatidylinositol N-acetylglucosaminyltransferase ERI1 subunit, gene ERI1 (YPL096C-A), UniProt P62651
  Location: Endoplasmic reticulum membrane; Multi-pass membrane protein
  Function: Probable component of the GPI-GlcNAc transferase (GPI-GnT) complex in the endoplasmic reticulum, a complex that catalyzes transfer of GlcNAc from UDP-GlcNAc to an acceptor phosphatidylinositol, the first step in the production of GPI-anchors for cell surface proteins. Ras may inhibit the enzyme activity of the GPI-GnT complex via the association between ERI1 and RAS2.
  Evidence for the pathway: curator inference (PMID:12832483)
Member: GPI transamidase component GAA1, gene GAA1 (YLR088W), UniProt P39012
  Location: Endoplasmic reticulum membrane; Multi-pass membrane protein
  Function: Component of the GPI transamidase complex. Required for a terminal step of GPI anchor attachment onto proteins. Affects endocytosis.
Member: GPI transamidase component GAB1, gene GAB1 (YLR459W), UniProt P41733
  Location: Endoplasmic reticulum membrane; Multi-pass membrane protein
  Function: Component of the GPI transamidase complex. May be involved in the recognition of either the GPI attachment signal or the lipid portion of GPI.
Member: Phosphatidylinositol N-acetylglucosaminyltransferase subunit GPI1, gene GPI1 (YGR216C), UniProt P53306, EC 2.4.1.198
  a 1,2-diacyl-sn-glycero-3-phospho-(1D-myo-inositol) + UDP-N-acetyl-alpha-D-glucosamine = a 6-(N-acetyl-alpha-D-glucosaminyl)-1-(1,2-diacyl-sn-glycero-3-phospho)-1D-myo-inositol + UDP + H(+) [RHEA:14789]
  Location: Membrane; Multi-pass membrane protein
  Function: Part of the complex catalyzing the transfer of N-acetylglucosamine from UDP-N-acetylglucosamine to phosphatidylinositol, the first step of GPI biosynthesis.
  Evidence for the pathway: curator inference (PMID:8910381)
Member: GPI mannosyltransferase 3, gene GPI10 (YGL142C), UniProt P30777, EC 2.4.1.-
  Location: Endoplasmic reticulum membrane; Multi-pass membrane protein
  Function: Mannosyltransferase involved in glycosylphosphatidylinositol-anchor biosynthesis. Transfers the third mannose to Man2-GlcN-acyl-PI during GPI precursor assembly.
Member: Glycosylphosphatidylinositol anchor biosynthesis protein 11, gene GPI11 (YDR302W), UniProt Q06636
  Location: Endoplasmic reticulum membrane; Multi-pass membrane protein
  Function: Acts in the GPI biosynthetic pathway between GlcNAc-PI synthesis and GPI transfer to protein. Required for the formation of complete GPI precursors CP1 and CP2.
Member: N-acetylglucosaminyl-phosphatidylinositol de-N-acetylase, gene GPI12 (YMR281W), UniProt P23797, EC 3.5.1.89
  a 6-(N-acetyl-alpha-D-glucosaminyl)-1-(1,2-diacyl-sn-glycero-3-phospho)-1D-myo-inositol + H2O => a 6-(alpha-D-glucosaminyl)-1-(1,2-diacyl-sn-glycero-3-phospho)-1D-myo-inositol + acetate [RHEA:11660] PMID:10085243
  Location: Endoplasmic reticulum membrane
  Evidence for the pathway: curator inference (PMID:10085243)
Member: GPI ethanolamine phosphate transferase 3, gene GPI13 (YLL031C), UniProt Q07830, EC 2.-.-.-
  Location: Endoplasmic reticulum membrane; Multi-pass membrane protein
  Function: Involved in glycosylphosphatidylinositol-anchor biosynthesis. Transfers ethanolamine phosphate to the GPI third mannose which links the GPI-anchor to the C-terminus of the proteins by an amide bond. Involved in cell wall biosynthesis.
Member: GPI mannosyltransferase 1, gene GPI14 (YJR013W), UniProt P47088, EC 2.4.1.-
  Location: Endoplasmic reticulum membrane; Multi-pass membrane protein
  Function: Mannosyltransferase involved in glycosylphosphatidylinositol-anchor biosynthesis. Transfers the first alpha-1,4-mannose to GlcN-acyl-PI during GPI precursor assembly. Required for cell wall integrity.
Member: Phosphatidylinositol N-acetylglucosaminyltransferase subunit GPI15, gene GPI15 (YNL038W), UniProt P53961, EC 2.4.1.198
  a 1,2-diacyl-sn-glycero-3-phospho-(1D-myo-inositol) + UDP-N-acetyl-alpha-D-glucosamine = a 6-(N-acetyl-alpha-D-glucosaminyl)-1-(1,2-diacyl-sn-glycero-3-phospho)-1D-myo-inositol + UDP + H(+) [RHEA:14789]
  Location: Membrane; Multi-pass membrane protein
  Function: Part of the complex catalyzing the transfer of N-acetylglucosamine from UDP-N-acetylglucosamine to phosphatidylinositol, the first step of GPI biosynthesis.
Member: GPI transamidase component GPI16, gene GPI16 (YHR188C), UniProt P38875
  Location: Endoplasmic reticulum membrane; Single-pass type I membrane protein
  Function: Component of the GPI transamidase complex. Involved in transfer of GPI to proteins.
Member: GPI transamidase component GPI17, gene GPI17 (YDR434W), UniProt Q04080
  Location: Endoplasmic reticulum membrane; Multi-pass membrane protein
  Function: Component of the GPI transamidase complex. Involved in transfer of GPI to proteins.
Member: GPI mannosyltransferase 2, gene GPI18 (YBR004C), UniProt P38211, EC 2.4.1.-
  Location: Endoplasmic reticulum membrane; Multi-pass membrane protein
  Function: Mannosyltransferase involved in glycosylphosphatidylinositol-anchor biosynthesis. Responsible for the transfer of the second mannose to the glycosylphosphatidylinositol during GPI precursor assembly.
Member: Phosphatidylinositol N-acetylglucosaminyltransferase subunit GPI19, gene GPI19 (YDR437W), UniProt Q04082, EC 2.4.1.198
  a 1,2-diacyl-sn-glycero-3-phospho-(1D-myo-inositol) + UDP-N-acetyl-alpha-D-glucosamine = a 6-(N-acetyl-alpha-D-glucosaminyl)-1-(1,2-diacyl-sn-glycero-3-phospho)-1D-myo-inositol + UDP + H(+) [RHEA:14789]
  Location: Endoplasmic reticulum membrane; Multi-pass membrane protein
  Function: Part of the complex catalyzing the transfer of N-acetylglucosamine from UDP-N-acetylglucosamine to phosphatidylinositol, the first step of GPI biosynthesis. Involved in cell wall biosynthesis.
Member: Phosphatidylinositol N-acetylglucosaminyltransferase GPI2 subunit, gene GPI2 (YPL076W), UniProt P46961, EC 2.4.1.198
  a 1,2-diacyl-sn-glycero-3-phospho-(1D-myo-inositol) + UDP-N-acetyl-alpha-D-glucosamine = a 6-(N-acetyl-alpha-D-glucosaminyl)-1-(1,2-diacyl-sn-glycero-3-phospho)-1D-myo-inositol + UDP + H(+) [RHEA:14789]
  Location: Membrane; Multi-pass membrane protein
  Evidence for the pathway: curator inference (PMID:7768896)
Member: GPI-anchor transamidase, gene GPI8 (YDR331W), UniProt P49018, EC 3.-.-.-
  Location: Endoplasmic reticulum membrane; Single-pass type I membrane protein
  Function: Mediates GPI anchoring in the endoplasmic reticulum, by replacing a protein's C-terminal GPI attachment signal peptide with a pre-assembled GPI. During this transamidation reaction, the GPI transamidase forms a carbonyl intermediate with the substrate protein.
Member: GPI-anchored wall transfer protein 1, gene GWT1 (YJL091C), UniProt P47026, EC 2.3.-.-
  Location: Endoplasmic reticulum membrane; Multi-pass membrane protein
  Function: Probable acetyltransferase, which acetylates the inositol ring of phosphatidylinositol during biosynthesis of GPI-anchor. Acetylation during GPI-anchor biosynthesis is not essential for the subsequent mannosylation and is usually removed soon after the attachment of GPIs to proteins.
Member: GPI ethanolamine phosphate transferase 2, gene LAS21 (YJL062W), UniProt P40367, EC 2.-.-.-
  Location: Endoplasmic reticulum membrane; Multi-pass membrane protein
  Function: Ethanolamine phosphate transferase involved in glycosylphosphatidylinositol-anchor biosynthesis. Transfers ethanolamine phosphate to the GPI second mannose. Although not essential, addition of ethanolamine phosphate to the second mannose plays an important role in cell separation via the GPI-based modification of daughter-specific proteins.
Member: GPI ethanolamine phosphate transferase 1, gene MCD4 (YKL165C), UniProt P36051, EC 2.-.-.-
  Location: Endoplasmic reticulum membrane; Multi-pass membrane protein. Golgi apparatus membrane; Multi-pass membrane protein. Vacuole membrane; Multi-pass membrane protein
  Function: Ethanolamine phosphate transferase involved in glycosylphosphatidylinositol-anchor biosynthesis. Transfers ethanolamine phosphate to the first alpha-1,4-linked mannose of the glycosylphosphatidylinositol precursor of GPI-anchor. Ethanolamine phosphate on the alpha-1,4-linked mannose is essential for further mannosylation by GPI10 and is necessary for an efficient recognition of GPI lipids and GPI proteins by the GPI transamidase, for the efficient transport of GPI anchored proteins from endoplasmic reticulum to Golgi and for the physiological incorporation of ceramides into GPI anchors by lipid remodeling. Also involved in non-mitochondrial ATP movements across membrane and participates in Golgi and endoplasmic reticulum function, Also required for the incorporation of BGL2 into the cell wall.
Member: Protein PBN1, gene PBN1 (YCL052C), UniProt P25580
  Location: Endoplasmic reticulum membrane; Single-pass type III membrane protein
  Function: Required for proper folding and/or the stability of a subset of proteins in the endoplasmic reticulum. Aids the autocatalytic processing of PRB1. Component of glycosylphosphatidylinositol-mannosyltransferase 1 which transfers the first of the 4 mannoses in the GPI-anchor precursors during GPI-anchor biosynthesis. Probably acts by stabilizing the mannosyltransferase GPI14.
Member: GPI mannosyltransferase 2 subunit PGA1, gene PGA1 (YNL158W), UniProt P53896
  Location: Endoplasmic reticulum membrane; Single-pass membrane protein
  Function: Essential component of the GPI mannosyltransferase 2 complex. Responsible for the transfer of the second mannose to the glycosylphosphatidylinositol during GPI precursor assembly.
Member: GPI mannosyltransferase 4, gene SMP3 (YOR149C), UniProt Q04174, EC 2.4.1.-
  Location: Endoplasmic reticulum membrane; Multi-pass membrane protein
  Function: Alpha-1,2-mannosyltransferase involved in glycosylphosphatidylinositol-anchor biosynthesis. Transfers a fourth mannose to trimannosyl-GPIs during GPI precursor assembly. The presence of a fourth mannose in GPI is essential in fungi. Involved in plasmid maintenance with SMP2.
Member: Phosphatidylinositol N-acetylglucosaminyltransferase GPI3 subunit, gene SPT14 (YPL175W), UniProt P32363, EC 2.4.1.198
  a 1,2-diacyl-sn-glycero-3-phospho-(1D-myo-inositol) + UDP-N-acetyl-alpha-D-glucosamine => a 6-(N-acetyl-alpha-D-glucosaminyl)-1-(1,2-diacyl-sn-glycero-3-phospho)-1D-myo-inositol + UDP + H(+) [RHEA:14789] PMID:10970797
  Regulation: Inhibited by Ras, probably via the interaction between RAS2 and ERI1.
  Location: Endoplasmic reticulum membrane; Single-pass membrane protein
  Evidence for the pathway: curator inference (PMID:7737116)
